Hypothalamic networks controlling puberty
Hypothalamic control of puberty: from neuronal circuits to mechanisms for its metabolic regulation. Manuel Jimenez-Puyer, et al. Rev Endocr Metab Disord. 2025 Oct 18;27(3). PMC13246832, F1

Overview of hypothalamic networks controlling puberty. Schematic representation of the main neuroendocrine elements involved in the control of puberty. GnRH neurons, as major output pathway for the control of the reproductive axis, are responsible for the pulsatile release of GnRH, which dictates the secretory patterns of pituitary gonadotropins, LH and FSH. In turn, GnRH neurosecretory activity is governed by a complex network of upstream excitatory and inhibitory input; in this network, Kiss1 neurons, located in the arcuate nucleus (ARC) and the anteroventral periventricular nucleus (AVPV), play very prominent roles by releasing kisspeptins, which are also the target of the feedback effects of gonadal steroids. Other neuropeptides, such as neurokinin B (NKB) and dynorphin (Dyn), as well as transmitters, such as nitric oxide (NO), participate also in these hypothalamic circuits. Neuronal afferents to Kiss1 neurons, with prominent roles in metabolic control, such as AgRP and POMC neurons in the ARC, and PACAP neurons from the PMv are also depicted. For further details, see Sects. 2 and 4. Created with BioRender®

Text mining of the figure suggests these Homo sapiens genes: ARC, NPY, AGRP, POMC
